dinonylphthalate
Mus musculus, Comparative Toxicogenomics Database, MeSH C019174

Dinonylphthalate results in increased expression of mRNA:
- Abcb4 (PMID 9210621)
